EC 1.1.1.352: 5'-hydroxyaverantin dehydrogenase

Reaction catalysed:
- (1'S,5'S)-5'-hydroxyaverantin + NAD(+) = (S)-5'-oxoaverantin + NADH + H(+)
- (1'S,5'R)-5'-hydroxyaverantin + NAD(+) = (S)-5'-oxoaverantin + NADH + 2 H(+)
Other names: HAVN dehydrogenase
Comments:
- Isolated from the aflatoxin-producing mold Aspergillus parasiticus.
- Involved in aflatoxin biosynthesis.
- 5'-oxoaverantin will spontaneously form averufin by intramolecular ketalisation. cf. EC 4.2.1.142.
Class: Oxidoreductases (EC 1.-.-.-) > Acting on the CH-OH group of donors (EC 1.1.-.-) > With NAD(+) or NADP(+) as acceptor (EC 1.1.1.-)
Rhea reactions: (1'S,5'S)-5'-hydroxyaverantin + NAD(+) = (S)-5'-oxoaverantin + NADH + H(+) (RHEA:35475); (1'S,5'R)-5'-hydroxyaverantin + NAD(+) = (S)-5'-oxoaverantin + NADH + 2 H(+) (RHEA:35479)
Pathways recorded on its proteins:
- Mycotoxin biosynthesis (1)
- Mycotoxin biosynthesis; aflatoxin biosynthesis (1)
- Mycotoxin biosynthesis; sterigmatocystin biosynthesis (1)

Swiss-Prot proteins (3 in 3 organisms):
- Aspergillus nidulans (strain FGSC A4 / ATCC 38163 / CBS 112.46 / NRRL 194 / M139) (Emericella nidulans): swtcG (A0A1U8QGV2)
- Aspergillus parasiticus (strain ATCC 56775 / NRRL 5862 / SRRC 143 / SU-1): aflH (P87017)
- Dothistroma septosporum (strain NZE10 / CBS 128990) (Red band needle blight fungus) (Mycosphaerella pini): adhA (M2YJK1)
